Disease: Basal laminar drusen
KEGG disease H02108
Category: Nervous system disease

Basal laminar drusen (BLD, also termed cuticular drusen or early adult onset grouped drusen) is an early-onset-drusen phenotype that shows a pattern of uniform small (25 to 75 micrometer), slightly raised, yellow subretinal nodules randomly scattered in the macula. In later stages, these drusen often become more numerous, with clustered groups of drusen scattered throughout the retina. It has been reported that a variant in CFH gene is strongly associated with this disease.

## Genes
* CFH (complement factor H)

## Pathways
* Complement and coagulation cascades (hsa04610)

## Networks
* Complement cascade (nt06513)

## Parent group
* Familial flecked retina syndrome

## Classification
* Human diseases in ICD-11 classification > 09 Diseases of the visual system > Disorders of the eyeball posterior segment > Disorders of the retina > 9B70  Inherited retinal dystrophies
* Pathway-based classification of diseases > Immune system > nt06513  Complement cascade

## Cross-references
* ICD-11: 9B70
* MeSH: C563034
* OMIM: 126700

## References
* Gass JD et al. Adult vitelliform macular detachment occurring in patients with basal laminar drusen. Am J Ophthalmol 99:445-59 (1985) PMID:3985082
* Boon CJ et al. Basal laminar drusen caused by compound heterozygous variants in the CFH gene. Am J Hum Genet 82:516-23 (2008) doi:10.1016/j.ajhg.2007.11.007
* Meyerle CB et al. Autofluorescence of basal laminar drusen. Retina 27:1101-6 (2007) doi:10.1097/IAE.0b013e3181451617
